Organism: Homo sapiens
Source: DisGeNet, disease

Members (4):
- ATF1, BCOR, CREB1, EWSR1

Category: Clear Cell Sarcoma of Soft Tissue